a 6-(alpha-D-glucosaminyl)-1-(1,2-diacyl-sn-glycero-3-phospho)-1D-myo-inositol + a fatty acyl-CoA = a 2-acyl-6-alpha-D-glucosaminyl-1-(1,2-diacyl-sn-glycero-3-phospho)-1D-myo-inositol + CoA
Rhea reaction RHEA:60496

Left side:
- a 6-(alpha-D-glucosaminyl)-1-(1,2-diacyl-sn-glycero-3-phospho)-1D-myo-inositol [6-(α-D-glucosaminyl)-1-phosphatidyl-1D-myo-inositol zwitterion]: CHEBI:57997; formula C17H28NO17PR2, charge 0; SMILES *C(=O)OC[C@H](COP(=O)([O-])O[C@@H]1[C@H](O)[C@H](O)[C@@H](O)[C@H](O)[C@H]1O[C@H]1O[C@H](CO)[C@@H](O)[C@H](O)[C@H]1[NH3+])OC(*)=O
- a fatty acyl-CoA [fatty acyl-CoA(4−)]: CHEBI:77636; formula C22H31N7O17P3SR, charge -4; SMILES *C(=O)SCCNC(=O)CCNC(=O)[C@H](O)C(C)(C)COP(=O)([O-])OP(=O)([O-])OC[C@H]1O[C@@H](n2cnc3c(N)ncnc32)[C@H](O)[C@@H]1OP(=O)([O-])[O-]
Right side:
- a 2-acyl-6-alpha-D-glucosaminyl-1-(1,2-diacyl-sn-glycero-3-phospho)-1D-myo-inositol [2-acyl-6-α-D-glucosaminyl-1-(1,2-diacyl-sn-glycero-3-phospho)-1D-myo-inositol zwitterion]: CHEBI:144033; formula C18H27NO18PR3, charge 0; SMILES *C(=O)OC[C@H](COP(=O)([O-])O[C@@H]1[C@H](OC(*)=O)[C@H](O)[C@@H](O)[C@H](O)[C@H]1O[C@H]1O[C@H](CO)[C@@H](O)[C@H](O)[C@H]1[NH3+])OC(*)=O
- CoA [coenzyme A(4−)]: CHEBI:57287; formula C21H32N7O16P3S, charge -4; SMILES CC(C)(COP(=O)([O-])OP(=O)([O-])OC[C@H]1O[C@@H](n2cnc3c(N)ncnc32)[C@H](O)[C@@H]1OP(=O)([O-])[O-])[C@@H](O)C(=O)NCCC(=O)NCCS
Reaction SMILES (left to right): *C(=O)OC[C@]([H])(COP(=O)([O-])O[C@@H]1[C@H](O)[C@H](O)[C@@H](O)[C@H](O)[C@H]1O[C@H]1O[C@H](CO)[C@@H](O)[C@H](O)[C@H]1[NH3+])OC(*)=O.*C(=O)SCCNC(=O)CCNC(=O)[C@H](O)C(C)(C)COP(=O)([O-])OP(=O)([O-])OC[C@H]1O[C@@H](N2C=NC3=C2N=CN=C3N)[C@H](O)[C@@H]1OP(=O)([O-])[O-]>>*C(=O)OC[C@]([H])(COP(=O)([O-])O[C@@H]1[C@H](OC(*)=O)[C@H](O)[C@@H](O)[C@H](O)[C@H]1O[C@H]1O[C@H](CO)[C@@H](O)[C@H](O)[C@H]1[NH3+])OC(*)=O.CC(C)(COP(=O)([O-])OP(=O)([O-])OC[C@H]1O[C@@H](N2C=NC3=C2N=CN=C3N)[C@H](O)[C@@H]1OP(=O)([O-])[O-])[C@@H](O)C(=O)NCCC(=O)NCCS
Status: approved, chemically balanced.
Gene Ontology function: GO:0032216 glucosaminyl-phosphatidylinositol O-acyltransferase activity
General form of 1 reaction(s):
- a 6-(alpha-D-glucosaminyl)-1-(1,2-diacyl-sn-glycero-3-phospho)-1D-myo-inositol + hexadecanoyl-CoA = a 2-hexadecanoyl-6-alpha-D-glucosaminy-1-(1,2-diacyl-sn-glycero-3-phospho)-1D-myo-inositol + CoA (RHEA:83759)

Enzymes curated in Swiss-Prot (4 proteins, 4 organisms):
- Rattus norvegicus (Rat): Pigw, Glucosaminyl-phosphatidylinositol-acyltransferase PIGW (Q7TSN4; physiological direction left-to-right; experimental; PMID:14517336)
- Bos taurus (Bovine): PIGW, Glucosaminyl-phosphatidylinositol-acyltransferase PIGW (Q1LZA4; physiological direction left-to-right; by similarity)
- Homo sapiens (Human): PIGW, Glucosaminyl-phosphatidylinositol-acyltransferase PIGW (Q7Z7B1; physiological direction left-to-right; by similarity)
- Mus musculus (Mouse): Pigw, Glucosaminyl-phosphatidylinositol-acyltransferase PIGW (Q8C398; physiological direction left-to-right; by similarity)

Literature: PMID:14517336, PMID:8900192
